Reaction: an insulin-like growth factor-binding protein 4 (MNXM18623) = 2 Peptides (MNXM588971)
Not balanced or not checked.
Compounds:
- an insulin-like growth factor-binding protein 4 (MNXM18623; metacycM:IGFBP4)
- Peptides (MNXM588971; seedM:cpd27839), *, charge 0, SMILES [*]

The same reaction in each source database:
- ModelSEED: IGFBP4 = 2 Peptides

Names: pappalysin-1; RXN-11688.c; insulin-like growth factor binding protein-4 protease; pregnancy-associated plasma protein-A
EC numbers: 3.4.24.79 (pappalysin-1)
Source identifiers: ModelSEED rxn22053
MetaNetX MNXR176139
